Comprehensive examination of the Toll-like receptor 9 (TLR9)-mediated signaling pathway
An exploration of the natural and acquired immunological mechanisms to high-risk human papillomavirus infection and unmasking immune escape in cervical cancer: A concise synopsis. Mohammed Mohsen Mohammed, et al. Tzu Chi Med J. 2025;37(1). PMC11753526, F2

A comprehensive examination of the Toll-like receptor 9 (TLR9)-mediated signaling pathway. TLR9 binds to its ligands inside endosomal compartments, such as CpG-oligodeoxynucleotide (ODN) viral dsDNA (human papillomavirus). The TIR domain of TLR9, located in the cytosol, attracts the adaptor protein MyD88 and other signaling molecules, including IRAK-4 and TRAF6, which are necessary to form the signaling complex. Transcription factors such as interferon regulatory factor-1 (IRF-1), IRF-5 (not seen in this diagram), and IRF-7 are further brought into the complex and stimulated, as the text explains. The intricate structure then triggers additional signaling pathways that result in the activation of nuclear factor-κB and AP-1. These activated transcription factors stimulate a variety of genes associated with immunity. NF-κB: Nuclear factor-κB, TLR9: Toll-like receptor 9, TNF: Tumor necrosis factor, IL: Interleukin, IFN: Interferon, IRF: Interferon regulatory factor

Candidate Homo sapiens genes, from OCR of the figure and alias matching: MYD88, TIRAP, TLR2, TAB2, TAB3, IRAK1, IRAK4, TRAF6, IL6, TNF, CCL20, CCL2
